Pathway: CTP biosynthesis via de novo pathway
Organism: Escherichia coli (strain K12)

Class: Pyrimidine metabolism

Sub-pathway: UDP from UMP (UMPK route)
Step 1 of 1: Uridylate kinase, gene pyrH (b0171), UniProt P0A7E9, EC 2.7.4.22
  UMP + ATP = UDP + ADP [RHEA:24400] PMID:17210578
  Regulation: Allosterically activated by GTP. Competitively inhibited by magnesium-free UTP. Magnesium-bound UTP is unable to inhibit enzyme activity.
  Location: Cytoplasm
  Function: Catalyzes the reversible phosphorylation of UMP to UDP, with ATP as the most efficient phosphate donor.
  Evidence for the pathway: experimental (PMID:17210578)

Sub-pathway: CTP from UDP
Step 2 of 2: CTP synthase, gene pyrG (b2780), UniProt P0A7E5, EC 6.3.4.2
  UTP + L-glutamine + ATP + H2O = CTP + L-glutamate + ADP + phosphate + 2 H(+) [RHEA:26426] PMID:11336655, PMID:4550559, PMID:8385490
  L-glutamine + H2O = L-glutamate + NH4(+) [RHEA:15889] PMID:11336655, PMID:8385490
  UTP + NH4(+) + ATP = CTP + ADP + phosphate + 2 H(+) [RHEA:16597] PMID:11336655, PMID:8385490
  Regulation: Allosterically activated by GTP, when glutamine is the substrate; GTP has no effect on the reaction when ammonia is the substrate (PubMed:4550559). The allosteric effector GTP functions by stabilizing the protein conformation that binds the tetrahedral intermediate(s) formed during glutamine hydrolysis (PubMed:11336655). Also activated by magnesium; the enzyme requires more Mg(2+) for full catalytic activity than required simply to complex the nucleotide substrates (PubMed:8385490). Inhibited by the product CTP, via allosteric rather than competitive inhibition (PubMed:16216072, PubMed:8385490). Also inhibited by divalent metal ions such as copper and zinc (PubMed:8385490). Is potently inhibited by the intermediate analog inhibitor glutamate gamma-semialdehyde (PubMed:11336655).
  Location: Cytoplasm
  Evidence for the pathway: by sequence model
